Reaction: 2-oxoglutarate (MNXM1368744) + Alkyl sulfate (MNXM730096) + O2 (MNXM735438) = CO2 (MNXM13) + succinate (MNXM25) + an aldehyde (MNXM277) + sulfate (MNXM58)
Not balanced or not checked.

The same reaction in each source database:
- KEGG: Alkyl sulfate + 2-Oxoglutarate + Oxygen <=> Aldehyde + Succinate + CO2 + Sulfate

Names: primary alkyl sulfate ester,2-oxoglutarate:oxygen oxidoreductase (sulfate-hydrolyzing); alkyl sulfatase
EC numbers: 1.14.11.77 (alkyl sulfatase)
Source identifiers: KEGG R12778
MetaNetX MNXR198984
